Tetraethyl Lead
Rattus norvegicus, Comparative Toxicogenomics Database, MeSH D013756

Tetraethyl Lead results in decreased activity of protein:
- Ache (PMID 14631503)

Tetraethyl Lead affects the activity of protein:
- Plat (PMID 2143947)

Tetraethyl Lead affects the activity of protein modified form:
- Plg (PMID 2143947)

Effects on cell and tissue processes:
- Tetraethyl Lead promotes the reaction [Scopolamine results in increased exploration behavior] (PMID 2311721)
- Tetraethyl Lead results in decreased habituation (PMID 2311721)
- Tetraethyl Lead results in decreased helper T cell enhancement of B cell mediated immune response, in Spleen, Lymphocytes (PMID 14631503)
- Tetraethyl Lead affects negative regulation of plasminogen activation, in Tissues (PMID 2143947)
- Tetraethyl Lead results in increased neuron death, in CA1 Region, Hippocampal, Pyramidal Cells (PMID 2311721)
- Tetraethyl Lead results in increased neuron death, in CA3 Region, Hippocampal, Pyramidal Cells (PMID 2311721)
- Tetraethyl Lead results in decreased positive regulation of type IV hypersensitivity, in Foot (PMID 14631503)
- Tetraethyl Lead results in increased response to auditory stimulus (PMID 2311721)
- Tetraethyl Lead results in increased startle response (PMID 2311721)
